# PKMYT1
Organism: Homo sapiens
Identifier: Q99640
Protein name: Membrane-associated tyrosine- and threonine-specific cdc2-inhibitory kinase

Regulation collected from pathway and interaction resources:
CDK1 (Cyclin-dependent kinase 1) inhibits PKMYT1 [HINT, HPRD, IntAct, PhosphoPoint, SIGNOR, SPIKE; PMID 10373560, 10504341, 25852190, 32707033, 33961781, 35271311, 9268380, 12912980, 9001210, 21325631, 17145710]
PLK1 (Serine/threonine-protein kinase PLK1) inhibits PKMYT1 [ACSN, HPRD, HPRD-phos, KEGG, Kinexus, PhosphoNetworks, PhosphoPoint, PhosphoSite, SIGNOR, SPIKE, Sparser, Wang, dbPTM, iPTMnet, phosphoELM; PMID 18931676, 19270156, 19622404, 19686080, 12738781, 18691976, 26899266, 27603133]
AKT1 (RAC-alpha serine/threonine-protein kinase) acts on PKMYT1 [Kinexus, iPTMnet; PMID 11802161]
MAPK8 (Mitogen-activated protein kinase 8) activates PKMYT1 [Lit-BM-17, SIGNOR, iPTMnet; PMID 19204086]
Signalling regulators without a cited paper, each inhibits PKMYT1: MOS, RPS6KA1, RPS6KA2, RPS6KA3, RPS6KA6 [Wang]
Phosphorylation at Ser83 by AKT1 [KEA; PMID 11802161]
Phosphorylation at Ser426 by PLK1 [HPRD, KEA, PhosphoNetworks, PhosphoSite, SIGNOR, Sparser, dbPTM, phosphoELM; PMID 12738781, 26899266]
Phosphorylation at Thr495 by PLK1 [HPRD, KEA, PhosphoNetworks, PhosphoSite, SIGNOR, Sparser, phosphoELM; PMID 12738781, 18691976, 27603133]

Intercellular roles and location: intracellular, receptor, transmembrane
NetPath pathways: Fibroblast growth factor-1 (FGF1)